TNIK (TRAF2 and NCK interacting kinase)
Homo sapiens, iPTMnet

Substrates (phosphorylation sites) (3):
- SMAD1 (SMAD family member 1): T322 (neXtProt); T322 (UniProt); PMID 21690388
- TCF7L2 (transcription factor 7 like 2): S177 (neXtProt); S177 (SIGNOR); PMID 20530691
- TNIK (TRAF2 and NCK interacting kinase): S640 (HPRD); S680 (HPRD); T181 (HPRD); PMID 17192257, 18088087, 18691976, 19651622, 19664995, 18669648, 19413330, 19664994
